A drug

[Properties]
* Formula: C23H41N5O5S
* Exact mass: 499.2828
* Mol weight: 499.67

[Efficacy]
* Antineoplastic, Matrix metalloproteinase inhibitor

[Targets]
* MMP1
* MMP2
* MMP8
* MMP9
* MMP14

[Pathways of the targets]
* IL-17 signaling pathway (hsa04657)
* TNF signaling pathway (hsa04668)
* Leukocyte transendothelial migration (hsa04670)
* Pathways in cancer (hsa05200)

Name of this drug: Rebimastat (USAN/INN)
KEGG drug D03800

[Classification]
* Target-based classification of drugs > Peptidases and inhibitors > Metallo peptidases > Family M10 > MMP1
* Target-based classification of drugs > Peptidases and inhibitors > Metallo peptidases > Family M10 > MMP2
* Target-based classification of drugs > Peptidases and inhibitors > Metallo peptidases > Family M10 > MMP8
* Target-based classification of drugs > Peptidases and inhibitors > Metallo peptidases > Family M10 > MMP9
* Target-based classification of drugs > Peptidases and inhibitors > Metallo peptidases > Family M10 > MMP14

[Cross-references]
* CAS: 259188-38-0
* PubChem: 17397888
* LigandBox: D03800
* J-GLOBAL: J2.199.981D
